Reaction: Digalactosyldiacylglycerol (1-(9Z)-octadecenoyl,2-(9Z)-hexadecenoyl, 18:1(9Z)/16:1(9Z)) (MNXM146384) + an oxidized ferredoxin [iron-sulfur] cluster (MNXM178) + O2 (MNXM735438) + 4 NADPH (MNXM738702) = Digalactosyldiacylglycerol (1-(9Z,12Z)-octadecadienoyl,2-(9Z)-hexadecenoyl, 18:2(9Z,12Z)/16:1(9Z)) (MNXM146557) + a reduced ferredoxin [iron-sulfur] cluster (MNXM169) + 4 NADP(+) (MNXM5) + 2 H2O (WATER)
Not balanced or not checked.
Compounds:
- Digalactosyldiacylglycerol (1-(9Z)-octadecenoyl,2-(9Z)-hexadecenoyl, 18:1(9Z)/16:1(9Z)) (MNXM146384; biggM:dgdg1819Z1619Z)
- an oxidized ferredoxin [iron-sulfur] cluster (MNXM178; metacycM:Oxidized-ferredoxins), Fe2S2*8, charge 2, SMILES [*][*][Fe+3]1([*][*])[S-2][Fe+3]([*][*])([*][*])[S-2]1
- O2 (MNXM735438; chebi:15379), O2, charge 0, SMILES O=O
- NADPH (MNXM738702; chebi:57783), C21H26N7O17P3, charge -4, SMILES NC(=O)C1=CN([C@@H]2O[C@H](COP(=O)([O-])OP(=O)([O-])OC[C@H]3O[C@@H](N4C=NC5=C4N=CN=C5N)[C@H](OP(=O)([O-])[O-])[C@@H]3O)[C@@H](O)[C@H]2O)C=CC1
- Digalactosyldiacylglycerol (1-(9Z,12Z)-octadecadienoyl,2-(9Z)-hexadecenoyl, 18:2(9Z,12Z)/16:1(9Z)) (MNXM146557; biggM:dgdg1829Z12Z1619Z)
- a reduced ferredoxin [iron-sulfur] cluster (MNXM169; metacycM:Reduced-ferredoxins), Fe2S2*8, charge 1, SMILES [*][*][Fe+2]1([*][*])[S-2][Fe+3]([*][*])([*][*])[S-2]1
- NADP(+) (MNXM5; chebi:58349), C21H25N7O17P3, charge -3, SMILES NC(=O)C1=CC=C[N+]([C@@H]2O[C@H](COP(=O)([O-])OP(=O)([O-])OC[C@H]3O[C@@H](N4C=NC5=C4N=CN=C5N)[C@H](OP(=O)([O-])[O-])[C@@H]3O)[C@@H](O)[C@H]2O)=C1
- H2O (WATER; mnx:WATER), H2O, charge 0, SMILES [H]O[H]

The same reaction in each source database:
- BiGG: Digalactosyldiacylglycerol (1-(9Z,12Z)-octadecadienoyl,2-(9Z)-hexadecenoyl, 18:2(9Z,12Z)/16:1(9Z)) + Reduced ferredoxin + 2 H2O H2O + 4 Nicotinamide adenine dinucleotide phosphate = Digalactosyldiacylglycerol (1-(9Z)-octadecenoyl,2-(9Z)-hexadecenoyl, 18:1(9Z)/16:1(9Z)) + Oxidized ferredoxin + 4 Nicotinamide adenine dinucleotide phosphate - reduced + O2 O2
- ModelSEED: 4 NADPH + O2 + Oxidizedferredoxin + Digalactosyldiacylglycerol (1-(9Z)-octadecenoyl,2-(9Z)-hexadecenoyl, 18:1(9Z)/16:1(9Z)) = 2 H2O + 4 NADP + Reducedferredoxin + Digalactosyldiacylglycerol (1-(9Z,12Z)-octadecadienoyl,2-(9Z)-hexadecenoyl, 18:2(9Z,12Z)/16:1(9Z))

Names: Omega-6 desaturase (18:2(9Z,12Z)/16:1(9Z)) (DGDG); omega-6 desaturase (18:2(9Z,12Z)/16:1(9Z)) (DGDG); R_DGDGW6DS1829Z12Z1619Z

Source identifiers: BiGG DGDGW6DS1829Z12Z1619Z, ModelSEED rxn34927
MetaNetX MNXR97309
